Varenicline
Homo sapiens, Comparative Toxicogenomics Database, MeSH D000068580

Varenicline results in decreased activity of protein:
- CYP1A1, CYP1B1 (PMID 33814510)
- MAPK1, MAPK3 (PMID 28842382)
- PON1 (PMID 31581362)

Varenicline results in decreased expression of:
- CDH5 (PMID 28842382)

Interactions in context:
- 2-(2-amino-3-methoxyphenyl)-4H-1-benzopyran-4-one inhibits the reaction [Varenicline results in decreased expression of CDH5] (PMID 28842382)
- methyllycaconitine inhibits the reaction [Varenicline results in decreased expression of CDH5] (PMID 28842382)
- pyrazolanthrone inhibits the reaction [Varenicline results in decreased expression of CDH5] (PMID 28842382)
- SB 203580 inhibits the reaction [Varenicline results in decreased expression of CDH5] (PMID 28842382)
- Varenicline binds to and results in increased activity of [CHRNA4 protein binds to CHRNB2 protein] (PMID 20207347, 20331614, 20373480)
- methyllycaconitine inhibits the reaction [Varenicline results in increased phosphorylation of MAPK1 protein] (PMID 28842382)
- methyllycaconitine inhibits the reaction [Varenicline results in increased phosphorylation of MAPK3 protein] (PMID 28842382)
- SLC22A2 gene SNP affects the susceptibility to Varenicline (PMID 25143296)

Effects on cell and tissue processes:
- 2-(2-amino-3-methoxyphenyl)-4H-1-benzopyran-4-one inhibits the reaction [Varenicline results in increased cell migration], in Human Umbilical Vein Endothelial Cells (PMID 28842382)
- methyllycaconitine inhibits the reaction [Varenicline results in increased cell migration], in Human Umbilical Vein Endothelial Cells (PMID 28842382)
- pyrazolanthrone inhibits the reaction [Varenicline results in increased cell migration], in Human Umbilical Vein Endothelial Cells (PMID 28842382)
- SB 203580 inhibits the reaction [Varenicline results in increased cell migration], in Human Umbilical Vein Endothelial Cells (PMID 28842382)
- Varenicline results in increased cell migration, in Human Umbilical Vein Endothelial Cells (PMID 28842382)
- Tubocurarine inhibits the reaction [Varenicline affects cellular calcium ion homeostasis], in Mesencephalon, Cell Line (PMID 33778899)
- Varenicline affects cellular calcium ion homeostasis, in Mesencephalon, Cell Line (PMID 33778899)
